MNXR204925: reaction in the MetaNetX namespace

Reaction: Ganglioside GD3 (d18:1/12:0) [side 1] = Ganglioside GD3 (d18:1/12:0) [side 2]
Mass and charge balanced. Transport between compartments.
Compounds:
- Ganglioside GD3 (d18:1/12:0) (MNXM1371867; hmdb:HMDB0004911), C64H113N3O29, charge 0, SMILES CCCCCCCCCCCCC/C=C/[C@@H](O)[C@H](CO[C@@H]1O[C@H](CO)[C@@H](O[C@@H]2O[C@H](CO)[C@H](O)[C@H](O[C@]3(C(=O)O)C[C@H](O)[C@@H](NC(C)=O)C([C@H](O)[C@@H](CO)O[C@]4(C(=O)O)C[C@H](O)[C@@H](NC(C)=O)C([C@H](O)[C@H](O)CO)O4)O3)[C@H]2O)[C@H](O)C1O)NC(=O)CCCCCCCCCCC

The same reaction in each source database:
- VMH GD3tg: GD3 [extracellular] => GD3 [Golgi]
- VMH GD3tl: GD3 [extracellular] => GD3 [lysosome]
- VMH GD3tlc: GD3 [lysosome] => GD3 [cytosol]
- VMH GD3tm: GD3 [cytosol] => GD3 [mitochondrion]
